MNXR175532: 4-methyl-2-oxopentanoate dehydrogenase (lipoamide)

Reaction: a [apo BCAA dehydrogenase E2 protein] N6-S-[3-methylbutanoyl]dihydrolipoyl-L-lysine (MNXM10777) + CO2 (MNXM13) = 4-methyl-2-oxopentanoate (MNXM404) + BCAA-dehydrogenase-lipoyl (MNXM727568)
Mass and charge balanced.
EC numbers: 1.2.4.4 (3-methyl-2-oxobutanoate dehydrogenase (2-methylpropanoyl-transferring))

The same reaction in each source database:
- ModelSEED rxn19992 (4-methyl-2-oxopentanoate dehydrogenase (lipoamide); 2-oxoisovalerate dehydrogenase; 3-methyl-2-oxobutanoate dehydrogenase (lipoamide); Branched-chain alpha-keto acid decarboxylase; Branched-chain alpha-keto acid dehydrogenase; KETOISOCAPROATE-RXN.c): H+ + 4MOP + BCAA-dehydrogenase-lipoyl = CO2 + BCAA-dehydrogenase-3MB-DH-lipoyl
- ModelSEED rxn27960 (Branched-chain alpha-keto acid decarboxylase; 2-oxoisovalerate dehydrogenase; 3-methyl-2-oxobutanoate dehydrogenase (lipoamide); 4-methyl-2-oxopentanoate dehydrogenase (lipoamide); Branched-chain alpha-keto acid dehydrogenase; KETOISOCAPROATE-RXN.m): H+ + 4MOP + BCAA-dehydrogenase-lipoyl = CO2 + BCAA-dehydrogenase-3MB-DH-lipoyl
